EC 1.3.1.47: alpha-santonin 1,2-reductase

Reaction catalysed:
- 1,2-dihydro-alpha-santonin + NAD(+) = alpha-santonin + NADH + H(+)
- 1,2-dihydro-alpha-santonin + NADP(+) = alpha-santonin + NADPH + H(+)
Class: Oxidoreductases (EC 1.-.-.-) > Acting on the CH-CH group of donors (EC 1.3.-.-) > With NAD(+) or NADP(+) as acceptor (EC 1.3.1.-)
Rhea reactions: 1,2-dihydro-alpha-santonin + NAD(+) = alpha-santonin + NADH + H(+) (RHEA:23612); 1,2-dihydro-alpha-santonin + NADP(+) = alpha-santonin + NADPH + H(+) (RHEA:23616)
